Glycogen biosynthesis in Streptococcus pneumoniae serotype 19F (strain G54)

Class: Glycan biosynthesis

Member: Glycogen synthase, gene glgA (SPG_1042), UniProt B5E4N6, EC 2.4.1.21
  [(1->4)-alpha-D-glucosyl](n) + ADP-alpha-D-glucose = [(1->4)-alpha-D-glucosyl](n+1) + ADP + H(+) [RHEA:18189]
  Function: Synthesizes alpha-1,4-glucan chains using ADP-glucose.
  Evidence for the pathway: by sequence model
Member: Glucose-1-phosphate adenylyltransferase, gene glgC (SPG_1040), UniProt B5E4N4, EC 2.7.7.27
  alpha-D-glucose 1-phosphate + ATP + H(+) = ADP-alpha-D-glucose + diphosphate [RHEA:12120]
  Evidence for the pathway: by sequence model
